Canonical Wnt Pathway
Wnt Signaling in the Tumor Microenvironment. Yongsheng Ruan, et al. Adv Exp Med Biol. ;1270:107-121. PMC8477804, F1

A. Inactivation of Wnt signaling. B. Activation of Wnt signaling. LRP, lipoprotein receptor-related protein; DVL, disheveled segment polarity protein; CK1α, casein kinase 1α; GSK-13, glycogen synthase kinase 3; β-cat, β-catenin; APC, adenomatous polyposis coli; TCF/LEF, T-cell Factor/Lymphoid Enhancer Factor; CBP, CREB-binding protein.
